JUN (Jun proto-oncogene, AP-1 transcription factor subunit)
Homo sapiens, TRRUST v2

Content: regulatory links found by sentence-based text mining and checked by hand

Activated targets (61):
- GJA1 (gap junction protein alpha 1): PMID 10421804
- NEIL1 (nei like DNA glycosylase 1): PMID 16118226
- ETS1 (ETS proto-oncogene 1, transcription factor): PMID 1945412
- MSR1 (macrophage scavenger receptor 1): PMID 8114743, 9743233
- PPARD (peroxisome proliferator activated receptor delta): PMID 18625220
- VCAM1 (vascular cell adhesion molecule 1): PMID 16271621
- RARB (retinoic acid receptor beta): PMID 9377582
- HEY1 (hes related family bHLH transcription factor with YRPW motif 1): PMID 15314183
- LGALS3 (galectin 3): PMID 16285957
- MMP13 (matrix metallopeptidase 13): PMID 20338993
- BEX2 (brain expressed X-linked 2): PMID 21384344
- CREM (cAMP responsive element modulator): PMID 21757709
- DDIT3 (DNA damage inducible transcript 3): PMID 22622069
- IL12B (interleukin 12B): PMID 14688340
- CTSL (cathepsin L): PMID 9038212
- TNF (tumor necrosis factor): PMID 10318823, 10688670, 10748079, 10913190, 7896795, 9566900
- TNC (tenascin C): PMID 9154819
- BRCA1 (BRCA1 DNA repair associated): PMID 17434164
- CSF1 (colony stimulating factor 1): PMID 7642615
- FAS (Fas cell surface death receptor): PMID 10903433, 19670268
- BECN1 (beclin 1): PMID 19060920
- IL3 (interleukin 3): PMID 7642615
- KRT16 (keratin 16): PMID 12954631, 16214953
- PLAUR (plasminogen activator, urokinase receptor): PMID 16893520, 10471035, 11234878, 8761947
- IFNG (interferon gamma): PMID 12626576, 18641343, 20006311, 20304822, 12836278, 7759501
- VDR (vitamin D receptor): PMID 15930183
- MMP1 (matrix metallopeptidase 1): PMID 19028685, 19708869, 20225236, 9334186
- EZR (ezrin): PMID 19164283
- PTGS2 (prostaglandin-endoperoxide synthase 2): PMID 15772294, 18294142, 9620167, 11278336, 12057991, 16339564, 17556653, 20237399
- SPI1 (Spi-1 proto-oncogene): PMID 9988737
- LDHA (lactate dehydrogenase A): PMID 9723176
- STMN1 (stathmin 1): PMID 15474303
- NOX5 (NADPH oxidase 5): PMID 22348975
- PTN (pleiotrophin): PMID 16199533
- CXCL8 (C-X-C motif chemokine ligand 8): PMID 16701870, 18684922, 11120852, 12218154, 12643600, 12716652, 14670967
- MEF2D (myocyte enhancer factor 2D): PMID 12054430
- ATF3 (activating transcription factor 3): PMID 8576171
- CD82 (CD82 molecule): PMID 15580298
- JUN (Jun proto-oncogene, AP-1 transcription factor subunit): PMID 9502786, 19671687
- FOSL1 (FOS like 1, AP-1 transcription factor subunit): PMID 13679379, 15806162
- TNFRSF1B (TNF receptor superfamily member 1B): PMID 9743209
- EGFR (epidermal growth factor receptor): PMID 10803405
- NAMPT (nicotinamide phosphoribosyltransferase): PMID 16701870
- MAPK8 (mitogen-activated protein kinase 8): PMID 19324081, 16397260
- CCL2 (C-C motif chemokine ligand 2): PMID 18443042
- SMAD7 (SMAD family member 7): PMID 15579469
- MAT2A (methionine adenosyltransferase 2A): PMID 14530285
- UGT2B15 (UDP glucuronosyltransferase family 2 member B15): PMID 19487245
- SPRR1B (small proline rich protein 1B): PMID 11792626, 12682075
- CCK (cholecystokinin): PMID 1360635
- MMP3 (matrix metallopeptidase 3): PMID 1429874, 15777790, 9334186
- MMP7 (matrix metallopeptidase 7): PMID 11158322, 19426720, 11774399
- MMP2 (matrix metallopeptidase 2): PMID 15777790
- PLAT (plasminogen activator, tissue type): PMID 1963081, 9851700
- SOX7 (SRY-box transcription factor 7): PMID 22171135
- APOC3 (apolipoprotein C3): PMID 9760243
- IL6 (interleukin 6): PMID 20225236, 10542237, 11120852
- RHOB (ras homolog family member B): PMID 21565167
- NEFL (neurofilament light chain): PMID 8180132
- LORICRIN (loricrin cornified envelope precursor protein): PMID 12200429
- ABCB1 (ATP binding cassette subfamily B member 1): PMID 10369069

Repressed targets (15):
- AR (androgen receptor): PMID 20148354, 16732317
- CCN2 (cellular communication network factor 2): PMID 20711235
- CDKN1A (cyclin dependent kinase inhibitor 1A): PMID 18094076, 21278055
- CYP19A1 (cytochrome P450 family 19 subfamily A member 1): PMID 16810058
- DCN (decorin): PMID 8798756
- IL2 (interleukin 2): PMID 7642615, 8468462
- LBP (lipopolysaccharide binding protein): PMID 15114678
- MYC (MYC proto-oncogene, bHLH transcription factor): PMID 2498162
- PGR (progesterone receptor): PMID 14684847
- RARA (retinoic acid receptor alpha): PMID 9377582
- RARG (retinoic acid receptor gamma): PMID 9377582
- SMN1 (survival of motor neuron 1, telomeric): PMID 15550677
- TERT (telomerase reverse transcriptase): PMID 20842112
- TP53 (tumor protein p53): PMID 22859294, 10348347
- VEGFA (vascular endothelial growth factor A): PMID 11731421

Targets reported both ways (3):
- MMP9 (matrix metallopeptidase 9): PMID 15777790, 18809380, 21474819, 10935492, 11774399
- CCND1 (cyclin D1): PMID 10500157, 16393119, 19435822, 20220142, 21474819, 14672732
- NOS2 (nitric oxide synthase 2): PMID 12788789, 9776360, 14962367

Targets, direction not stated (70):
- ACTA1 (actin alpha 1, skeletal muscle): PMID 1460048
- ALOX12 (arachidonate 12-lipoxygenase, 12S type): PMID 14518567
- APOM (apolipoprotein M): PMID 21454713
- APP (amyloid beta precursor protein): PMID 8015372
- BATF3 (basic leucine zipper ATF-like transcription factor 3): PMID 12087103
- BCL2L1 (BCL2 like 1): PMID 16911523
- CA2 (carbonic anhydrase 2): PMID 11382925
- CCL5 (C-C motif chemokine ligand 5): PMID 11413310
- CDK5R1 (cyclin dependent kinase 5 regulatory subunit 1): PMID 22550165
- CSF2 (colony stimulating factor 2): PMID 15840658
- CSTA (cystatin A): PMID 9651321
- CYP11A1 (cytochrome P450 family 11 subfamily A member 1): PMID 11057754
- CYP1A2 (cytochrome P450 family 1 subfamily A member 2): PMID 12135113
- CYP2J2 (cytochrome P450 family 2 subfamily J member 2): PMID 12737630, 16008525
- DDX21 (DExD-box helicase 21): PMID 22550165
- EDN1 (endothelin 1): PMID 12208352
- ELN (elastin): PMID 12135766
- ETS2 (ETS proto-oncogene 2, transcription factor): PMID 22354960
- EZH2 (enhancer of zeste 2 polycomb repressive complex 2 subunit): PMID 23116973
- F3 (coagulation factor III, tissue factor): PMID 11057875
- FASLG (Fas ligand): PMID 14563113, 19670268, 9710625
- FGF7 (fibroblast growth factor 7): PMID 15840658
- GCLC (glutamate-cysteine ligase catalytic subunit): PMID 11233143, 11912197, 16054171
- GSTP1 (glutathione S-transferase pi 1): PMID 8206948
- IBSP (integrin binding sialoprotein): PMID 23485603, 9084640
- IFNB1 (interferon beta 1): PMID 10848607
- IL12A (interleukin 12A): PMID 22904313
- IL1A (interleukin 1 alpha): PMID 8688489
- IL1B (interleukin 1 beta): PMID 11306276
- IL23A (interleukin 23 subunit alpha): PMID 17569750, 22904313
- IL24 (interleukin 24): PMID 21357535
- IL5RA (interleukin 5 receptor subunit alpha): PMID 9742933
- ITGAX (integrin subunit alpha X): PMID 8649405, 8649434
- ITGB8 (integrin subunit beta 8): PMID 21878622
- MAP3K1 (mitogen-activated protein kinase kinase kinase 1): PMID 9710625
- MELTF (melanotransferrin): PMID 8836133
- MGMT (O-6-methylguanine-DNA methyltransferase): PMID 9731508
- MGP (matrix Gla protein): PMID 11425864
- MMP12 (matrix metallopeptidase 12): PMID 11444842
- MMP20 (matrix metallopeptidase 20): PMID 17611094
- MYB (MYB proto-oncogene, transcription factor): PMID 1527086
- NFKB2 (nuclear factor kappa B subunit 2): PMID 7541912
- NGF (nerve growth factor): PMID 2111020
- NOS3 (nitric oxide synthase 3): PMID 11382920
- NPY (neuropeptide Y): PMID 8036020
- NQO1 (NAD(P)H quinone dehydrogenase 1): PMID 11035254, 8004128
- NTS (neurotensin): PMID 7791794
- OPRM1 (opioid receptor mu 1): PMID 18523482
- OXTR (oxytocin receptor): PMID 10218980
- PCK2 (phosphoenolpyruvate carboxykinase 2, mitochondrial): PMID 1325459
- PDHA1 (pyruvate dehydrogenase E1 subunit alpha 1): PMID 8476854
- PDK1 (pyruvate dehydrogenase kinase 1): PMID 19910471
- PENK (proenkephalin): PMID 7935470
- PLAU (plasminogen activator, urokinase): PMID 10454570, 11774399
- POLD2 (DNA polymerase delta 2, accessory subunit): PMID 10978529
- PPARA (peroxisome proliferator activated receptor alpha): PMID 10542237
- RELB (RELB proto-oncogene, NF-kB subunit): PMID 15596805
- REN (renin): PMID 9690204
- RUNX2 (RUNX family transcription factor 2): PMID 11604227
- SLC19A1 (solute carrier family 19 member 1): PMID 11078737
- SOD2 (superoxide dismutase 2): PMID 15330761
- SPRR3 (small proline rich protein 3): PMID 9889002
- STAR (steroidogenic acute regulatory protein): PMID 19150388
- SYK (spleen associated tyrosine kinase): PMID 22354960
- TFF1 (trefoil factor 1): PMID 12021387
- TIMP2 (TIMP metallopeptidase inhibitor 2): PMID 8810321
- TNFRSF10A (TNF receptor superfamily member 10a): PMID 12082627
- TP73 (tumor protein p73): PMID 15302867
- TXN (thioredoxin): PMID 12414792
- VEGFD (vascular endothelial growth factor D): PMID 19136250
